Organism: Escherichia coli (strain ATCC 8739 / DSM 1576 / NBRC 3972 / NCIMB 8545 / WDCM 00012 / Crooks)

Sub-pathway: XMP from xanthine
Step 1 of 1: Xanthine-guanine phosphoribosyltransferase, gene gpt (EcolC_3343), UniProt B1J0Z6, EC 2.4.2.-, 2.4.2.22
  guanine + 5-phospho-alpha-D-ribose 1-diphosphate => GMP + diphosphate [RHEA:25424]
  xanthine + 5-phospho-alpha-D-ribose 1-diphosphate => XMP + diphosphate [RHEA:10800]
  hypoxanthine + 5-phospho-alpha-D-ribose 1-diphosphate => IMP + diphosphate [RHEA:17973]
  Cofactors: Mg(2+)
  Location: Cell inner membrane; Peripheral membrane protein
  Evidence for the pathway: by sequence model

Pathway: XMP biosynthesis via salvage pathway (purine metabolism) in Escherichia coli (strain ATCC 8739 / DSM 1576 / NBRC 3972 / NCIMB 8545 / WDCM 00012 / Crooks).
